Pathway: LPS core biosynthesis
Organism: Methylacidiphilum infernorum (isolate V4) (Methylokorus infernorum (strain V4))

Class: Bacterial outer membrane biogenesis

Member: 3-deoxy-D-manno-oct-2-ulosonic acid hydroxylase, gene kdoO (Minf_1012), UniProt B3DUR4, EC 1.14.11.-
  Cofactors: Fe(2+)
  Location: Cell inner membrane; Peripheral membrane protein; Cytoplasmic side
  Function: Dioxygenase involved in the biosynthesis of the core oligosaccharide region of lipopolysaccharide (LPS) (PubMed:30092253). Catalyzes the hydroxylation of the outer 3-deoxy-D-manno-oct-2-ulosonic acid (Kdo) unit of Kdo(2)-lipid A to D-glycero-D-talo-oct-2-ulosonic acid (Ko), leading to the formation of Ko-Kdo-lipid A (PubMed:30092253). The reaction is Fe(2+)/2-oxoglutarate/O(2)-dependent (PubMed:30092253).
  Evidence for the pathway: experimental (PMID:30092253)
